Target: LRRC73
Organism: Homo sapiens
Identifier: Q5JTD7
Protein name: Leucine-rich repeat-containing protein 73

Regulation collected from pathway and interaction resources:
1. Binding partners, no direction known: ZNF574 [HINT, HuRI; PMID 33961781]

Intercellular roles and location: intracellular